LIMULUS-CLOTTING-FACTOR-B (cpd27385) in ModelSEED biochemistry

Synonyms: a limulus clotting factor B

MetaCyc LIMULUS-CLOTTING-FACTOR-B

Consumed in:
- LIMULUS-CLOTTING-FACTOR-B <=> Activated-Factor-B (rxn18110, EC 3.4.21.84)
- H2O + LIMULUS-CLOTTING-FACTOR-B <=> Activated-Factor-B + Peptides-holder (rxn47811, EC 3.4.21.84)